Organism: Homo sapiens
EC: 1.3.1.88
General function: Involved in catalytic activity
Specific function: Catalyzes the synthesis of dihydrouridine, a modified base found in the D-loop of most tRNAs
Domains: Dus (PF01207)

Associated metabolites
FAD; 5,6-Dihydrouridine

Gene Ontology
Function: trna dihydrouridine synthase activity; oxidoreductase activity, acting on the ch-ch group of donors; fad or fadh2 binding; oxidoreductase activity; adenyl nucleotide binding; purine nucleoside binding; nucleoside binding; catalytic activity; binding
Process: trna processing; trna metabolic process; ncrna metabolic process; rna metabolic process; metabolic process; cellular macromolecule metabolic process; macromolecule metabolic process; oxidation reduction

References
PMID 15489334, PMID 19413330, PMID 16625196

Protein: tRNA-dihydrouridine synthase 1-like (gene DUS1L, UniProt Q6P1R4, HMDBP08266, locus 17q25.3)